Organism: Escherichia coli O8 (strain IAI1)

Member: TDP-N-acetylfucosamine:lipid II N-acetylfucosaminyltransferase, gene wecF (ECIAI1_3980), UniProt B7M5E0, EC 2.4.1.325
  beta-D-ManNAcA-(1->4)-alpha-D-GlcNAc-di-trans,octa-cis-undecaprenyl diphosphate + dTDP-4-acetamido-4,6-dideoxy-alpha-D-galactose = alpha-D-FucNAc4-(1->4)-beta-D-ManNAcA-(1->4)-D-GlcNAc-undecaprenyl diphosphate + dTDP + H(+) [RHEA:28759]
  Location: Cell inner membrane; Peripheral membrane protein
  Evidence for the pathway: by sequence model
Member: UDP-N-acetyl-D-mannosaminuronic acid transferase, gene wecG (ECIAI1_3982), UniProt B7M5E2, EC 2.4.1.180
  UDP-N-acetyl-alpha-D-mannosaminouronate + N-acetyl-alpha-D-glucosaminyl-di-trans,octa-cis-undecaprenyl diphosphate = beta-D-ManNAcA-(1->4)-alpha-D-GlcNAc-di-trans,octa-cis-undecaprenyl diphosphate + UDP + H(+) [RHEA:28366]
  Evidence for the pathway: by sequence model
Member: Probable ECA polymerase, gene wzyE (ECIAI1_3981), UniProt B7M5E1
  Location: Cell inner membrane; Multi-pass membrane protein
  Function: Probably involved in the polymerization of enterobacterial common antigen (ECA) trisaccharide repeat units.
  Evidence for the pathway: by sequence model

Pathway: enterobacterial common antigen biosynthesis (bacterial outer membrane biogenesis) in Escherichia coli O8 (strain IAI1).
